Reaction: PMF (MNXM01) [side 1] + Mg(2+) (MNXM653) [side 2] = PMF (MNXM01) [side 2] + Mg(2+) (MNXM653) [side 1]
Mass and charge balanced. Transport between compartments.
Compounds:
- PMF (MNXM01; mnx:PMF), H, charge 1, SMILES [H+]
- Mg(2+) (MNXM653; chebi:18420), Mg, charge 2, SMILES [Mg+2]

The same reaction in each source database:
- ModelSEED: H+ [outside] + Mg [inside] = H+ [inside] + Mg [outside]

Names: TRANS-RXNBWI-115525.ce.maizeexp.MG+2_MG+2; magnesium transp or t out via proton antip or ter; magnesium transport out via proton antiporter

Source identifiers: ModelSEED rxn13722
MetaNetX MNXR137672
